# hsa-miR-886-3p

Organism: Homo sapiens
Source: miRTarBase
Content: experimentally tested microRNA to target interactions; genes are those of the organism named

Repressed targets with strong evidence (4):
- CDC6 (cell division cycle 6): Luciferase reporter assay, Microarray, qRT-PCR, Western blot; PMID 21998631
- CXCL12 (C-X-C motif chemokine ligand 12): Luciferase reporter assay, Microarray, Northern blot, qRT-PCR; PMID 21179442
- MCL1 (MCL1 apoptosis regulator, BCL2 family member): Luciferase reporter assay, Western blot; PMID 20829195
- PLK1 (polo like kinase 1): Luciferase reporter assay; PMID 23592755
